Enzyme class EC 6.3.5.-: Ligases > Forming carbon-nitrogen bonds > Carbon--nitrogen ligases with glutamine as amido-N-donor

Members:

- EC 6.3.5.1: NAD(+) synthase (glutamine-hydrolyzing). deamido-NAD(+) + L-glutamine + ATP + H2O = L-glutamate + AMP + diphosphate + NAD(+) + H(+)
- EC 6.3.5.2: GMP synthase (glutamine-hydrolyzing). XMP + L-glutamine + ATP + H2O = GMP + L-glutamate + AMP + diphosphate + 2 H(+)
- EC 6.3.5.3: phosphoribosylformylglycinamidine synthase. N(2)-formyl-N(1)-(5-phospho-beta-D-ribosyl)glycinamide + L-glutamine + ATP + H2O = 2-formamido-N(1)-(5-O-phospho-beta-D-ribosyl)acetamidine + L-glutamate + ADP + phosphate + H(+)
- EC 6.3.5.4: asparagine synthase (glutamine-hydrolyzing). L-aspartate + L-glutamine + ATP + H2O = L-asparagine + L-glutamate + AMP + diphosphate + H(+)
- EC 6.3.5.5: carbamoyl-phosphate synthase (glutamine-hydrolyzing). hydrogencarbonate + L-glutamine + 2 ATP + H2O = carbamoyl phosphate + L-glutamate + 2 ADP + phosphate + 2 H(+)
- EC 6.3.5.6: asparaginyl-tRNA synthase (glutamine-hydrolyzing). L-aspartyl-tRNA(Asn) + L-glutamine + ATP + H2O = L-asparaginyl-tRNA(Asn) + L-glutamate + ADP + phosphate + 2 H(+)
- EC 6.3.5.7: glutaminyl-tRNA synthase (glutamine-hydrolyzing). L-glutamyl-tRNA(Gln) + L-glutamine + ATP + H2O = L-glutaminyl-tRNA(Gln) + L-glutamate + ADP + phosphate + H(+)
- EC 6.3.5.8: Transferred entry: 2.6.1.85 (aminodeoxychorismate synthase)
- EC 6.3.5.9: hydrogenobyrinic acid a,c-diamide synthase (glutamine-hydrolyzing). hydrogenobyrinate + 2 L-glutamine + 2 ATP + 2 H2O = hydrogenobyrinate a,c-diamide + 2 L-glutamate + 2 ADP + 2 phosphate + 2 H(+)
- EC 6.3.5.10: adenosylcobyric acid synthase (glutamine-hydrolyzing). adenosylcob(III)yrinate a,c-diamide + 4 L-glutamine + 4 ATP + 4 H2O = adenosylcob(III)yrate + 4 L-glutamate + 4 ADP + 4 phosphate + 4 H(+)
- EC 6.3.5.11: cobyrinate a,c-diamide synthase (glutamine-hydrolyzing). cob(II)yrinate + 2 L-glutamine + 2 ATP + 2 H2O = cob(II)yrinate a,c diamide + 2 L-glutamate + 2 ADP + 2 phosphate + 2 H(+)
- EC 6.3.5.12: Ni-sirohydrochlorin a,c-diamide synthase. Ni-sirohydrochlorin + 2 L-glutamine + 2 ATP + 2 H2O = Ni-sirohydrochlorin a,c-diamide + 2 L-glutamate + 2 ADP + 2 phosphate + 2 H(+)
- EC 6.3.5.13: lipid II isoglutaminyl synthase (glutamine-hydrolyzing). beta-D-GlcNAc-(1->4)-Mur2Ac(oyl-L-Ala-gamma-D-Glu-L-Lys-D-Ala-D-Ala)-di-trans,octa-cis-undecaprenyl diphosphate + L-glutamine + ATP + H2O = beta-D-GlcNAc-(1->4)-Mur2Ac(oyl-L-Ala-D-isoglutaminyl-L-Lys-D-Ala-D-Ala)-di-trans,octa-cis-undecaprenyl diphosphate + L-glutamate + ADP + phosphate + H(+)
